Sars-CoV2 entry into host cell (HUman-SARS-CoV-2)
GO-CAM causal activity model. Organism: Homo sapiens, Severe acute respiratory syndrome coronavirus 2.
Gene products: ACAT1, ACE2, CH25H, FURIN, S, TMPRSS2

Activities:
1. host cell surface receptor binding, enabled by S [direct assay: PMID 32142651]
   input: ACE2 [PMID 32142651]
   occurs in: host cell surface [PMID 32142651]
   part of: symbiont entry into host cell [PMID 32132184, PMID 33607086]
   provides input for step 4 (TMPRSS2 serine-type endopeptidase activity) [direct assay: PMID 32142651]; step 3 (FURIN serine-type peptidase activity) [direct assay: PMID 32142651]; step 2 (ACE2 endopeptidase activity) [direct assay: PMID 32142651]
2. endopeptidase activity, enabled by ACE2 [direct assay: PMID 15283675]
   occurs in: plasma membrane [PMID 33163980]
   part of: entry receptor-mediated virion attachment to host cell [PMID 36228039]
   directly positively regulates (+) step 7 (S fusogenic activity) [direct assay: PMID 15283675]
3. serine-type peptidase activity, enabled by FURIN [direct assay: PMID 9325052]
   input: S [PMID 32376634]
   directly positively regulates (+) step 7 (S fusogenic activity) [direct assay: PMID 32512386]
4. serine-type endopeptidase activity, enabled by TMPRSS2 [direct assay: PMID 25122198]
   input: S [PMID 32142651]
   occurs in: plasma membrane [PMID 21068237]
   part of: entry receptor-mediated virion attachment to host cell [PMID 32142651]
   directly positively regulates (+) step 7 (S fusogenic activity) [direct assay: PMID 32640381]
5. cholesterol 25-hydroxylase activity, enabled by CH25H [direct assay: PMID 32944968]
   directly positively regulates (+) step 6 (ACAT1 cholesterol O-acyltransferase activity) [direct assay: PMID 32944968]
6. cholesterol O-acyltransferase activity, enabled by ACAT1 [direct assay: PMID 32944968]
   occurs in: endoplasmic reticulum [PMID 32944968]
   directly negatively regulates (-) step 7 (S fusogenic activity)
7. fusogenic activity, enabled by S [direct assay: PMID 32374457]
   occurs in: endosome [PMID 32194981]
   part of: fusion of virus membrane with host endosome membrane